Drug: Tiludronic acid (INN)
KEGG drug D08599

Properties
* Formula: C7H9ClO6P2S
* Exact mass: 317.9284
* Mol weight: 318.61

Efficacy
* Antiresorptive

Interactions
* Drug interaction

Class
* Musculo-skeletal system agent
* DG03232  Osteoporosis agent
* DG01600  Bisphosphonate

Classification
* Anatomical Therapeutic Chemical (ATC) classification > M MUSCULO-SKELETAL SYSTEM > M05 DRUGS FOR TREATMENT OF BONE DISEASES > M05B DRUGS AFFECTING BONE STRUCTURE AND MINERALIZATION > M05BA Bisphosphonates > M05BA05 Tiludronic acid
* Drug groups > Musculo-skeletal system agent > DG03232  Osteoporosis agent > DG01600  Bisphosphonate > DG00784  Tiludronic acid

Comment
* Bisphosphonate
* Same as: C08141
* ATC code: M05BA05
* Chemical structure group: DG00784

Cross-references
* CAS: 89987-06-4
* PubChem: 96025283
* LigandBox: D08599
